Soil Pollutants
Pimephales promelas, Comparative Toxicogenomics Database, MeSH D012989

Soil Pollutants results in decreased expression of mRNA:
- ESR1 (PMID 21723217)
